Q (nucleoside) (cpd23716) in ModelSEED biochemistry

formula C17H24N5O7, charge 1, mass 409.0; SMILES Nc1nc2c(c(C[NH2+]C3C=C[C@H](O)[C@@H]3O)cn2[C@@H]2O[C@H](CO)[C@@H](O)[C@H]2O)c(=O)[nH]1; InChIKey QQXQGKSPIMGUIZ-NLMVHHJCSA-O

Synonyms: nucleoside Q; queuosine

MetaCyc CPD-13053

Formed in:
- H2O [inside] + ATP [inside] + Q (nucleoside) [outside] => ADP [inside] + Phosphate [inside] + H+ [inside] + Q (nucleoside) [inside] (rxn58799)
Consumed in:
- H2O + Q (nucleoside) <=> Base Q + RIBOSE (rxn60483)